Organism: Homo sapiens
Location: Membrane; Multi-pass membrane protein (Probable)
General function: Amino acid transport and metabolism
Specific function: Sodium-independent, high affinity transport of small neutral D- and L-amino acids. May play a role in the modulation of glutamatergic transmission through mobilization of D-serine at the glutamatergic synapse
Domains: AA_permease (PF00324)

## Associated metabolites
Sodium; D-Serine

## Gene Ontology
Component: cell part; membrane
Function: amine transmembrane transporter activity; transporter activity; transmembrane transporter activity; amino acid transmembrane transporter activity; active transmembrane transporter activity
Process: amino acid transport; amine transport; transmembrane transport; transport; establishment of localization

## References
PMID 14702039, PMID 15489334, PMID 10863037, PMID 11509015

Protein: Asc-type amino acid transporter 1 (gene SLC7A10, UniProt Q9NS82, HMDBP02964, locus 19q13.1); also called Asc-1, Solute carrier family 7 member 10